MNXR115917: Glucosamine-6-phosphate deaminase

Reaction: alpha-D-glucosamine 6-phosphate (MNXM1104065) + H2O (WATER) = beta-D-fructose 6-phosphate (MNXM1107898) + NH4(+) (MNXM729302)
Mass and charge balanced.
EC numbers: 3.5.99.6 (glucosamine-6-phosphate deaminase)

The same reaction in each source database:
- BiGG G6PDA (Glucosamine-6-phosphate deaminase): D-Fructose 6-phosphate + Ammonium = D-Glucosamine 6-phosphate + H2O H2O
- BiGG G6PDAr (Glucosamine-6-phosphate deaminase; glycosomal): Ammonium + D-Fructose 6-phosphate = H2O H2O + D-Glucosamine 6-phosphate
- KEGG R00765 (D-glucosamine-6-phosphate aminohydrolase (ketol isomerizing); D-glucosamine-6-phosphate ketol-isomerase(deaminating)): D-Glucosamine 6-phosphate + H2O <=> D-Fructose 6-phosphate + Ammonia
- MetaCyc GLUCOSAMINE-6-P-DEAMIN-RXN: D-glucosamine 6-phosphate + H2O <=> beta-D-fructofuranose 6-phosphate + ammonium
- Rhea 12172: alpha-D-glucosamine 6-phosphate + H2O = beta-D-fructose 6-phosphate + NH4(+)
- ModelSEED rxn00552 (D-glucosamine-6-phosphate aminohydrolase (ketol isomerizing); D-Glucosamine-6-phosphate ketol-isomerase(deaminating); D-glucosamine-6-phosphate ketol-isomerase(deaminating); R00765; glucosamine-6-P isomerase; glucosamine-6-phosphate deaminase): H2O + D-Glucosamine phosphate = NH3 + D-fructose-6-phosphate
- ModelSEED rxn15061 (D-glucosamine-6-phosphate aminohydrolase (ketol isomerizing); 2-amino-2-deoxy-D-glucose-6-phosphate aminohydrolase (ketol isomerizing); R00765; aminodeoxyglucosephosphate isomerase; glucosamine phosphate deaminase; glucosamine-6-phosphate deaminase; glucosamine-6-phosphate isomerase; glucosaminephosphate isomerase; phosphoglucosamine isomerase; phosphoglucosaminisomerase): H2O + D-Glucosamine phosphate = NH3 + beta-D-Fructose 6-phosphate
- ModelSEED rxn30021 (glucosamine-6-phosphate deaminase; D-Glucosamine-6-phosphate ketol-isomerase(deaminating); D-glucosamine-6-phosphate aminohydrolase (ketol isomerizing); D-glucosamine-6-phosphate ketol-isomerase(deaminating); G6PDA; glucosamine-6-P isomerase): H2O + D-Glucosamine phosphate = NH3 + D-fructose-6-phosphate
- ModelSEED rxn34560 (D-glucosamine-6-phosphate aminohydrolase (ketol isomerizing); 2-amino-2-deoxy-D-glucose-6-phosphate aminohydrolase (ketol isomerizing); R_G6PDA; aminodeoxyglucosephosphate isomerase; glucosamine phosphate deaminase; glucosamine-6-phosphate deaminase; glucosamine-6-phosphate isomerase; glucosaminephosphate isomerase; phosphoglucosamine isomerase; phosphoglucosaminisomerase): H2O + D-Glucosamine phosphate = NH3 + beta-D-Fructose 6-phosphate
- ModelSEED rxn40734: H2O + alpha-D-glucosamine 6-phosphate = NH3 + beta-D-Fructose 6-phosphate
